One subsystem of Feist2007_EcMetabol_flux1 (BioModels MODEL3023609334), a genome-scale metabolic model of Escherichia coli: 20 reactions and 22 genes.

1. Alanyl tRNA synthetase, EC 6.1.1.7
   L Alanine + ATP + tRNA Ala R => L Alanyl tRNA Ala + AMP + Diphosphate  (cytosol)
   Genes: alaS [b2697]

2. Arginyl tRNA synthetase, EC 6.1.1.19
   L Arginine + ATP + tRNA Arg R => AMP + L Arginyl tRNA Arg + Diphosphate  (cytosol)
   Genes: argS [b1876]

3. Asparaginyl tRNA synthetase, EC 6.1.1.22
   L Asparagine + ATP + tRNA Asn => AMP + L Asparaginyl tRNA Asn + Diphosphate  (cytosol)
   Genes: asnS [b0930]

4. Aspartyl tRNA synthetase, EC 6.1.1.12
   L Aspartate + ATP + tRNA Asp R => AMP + L Aspartyl tRNA Asp + Diphosphate  (cytosol)
   Genes: aspS [b1866]

5. Cysteinyl tRNA synthetase, EC 6.1.1.16
   ATP + L Cysteine + tRNA Cys R => AMP + L Cysteinyl tRNA Cys + Diphosphate  (cytosol)
   Genes: cysS [b0526]

6. Glutaminyl tRNA synthetase, EC 6.1.1.18
   ATP + L Glutamine + tRNA Gln R => AMP + L Glutaminyl tRNA Gln + Diphosphate  (cytosol)
   Genes: glnS [b0680]

7. Glycyl tRNA synthetase, EC 6.1.1.14
   ATP + Glycine + tRNA Gly R => AMP + Glycyl tRNA Gly + Diphosphate  (cytosol)
   Genes: glyS [b3559] and glyQ [b3560]

8. Histidyl tRNA synthetase, EC 6.1.1.21
   ATP + L Histidine + tRNA His R => AMP + L Histidyl tRNA His + Diphosphate  (cytosol)
   Genes: hisS [b2514]

9. Isoleucyl tRNA synthetase, EC 6.1.1.5
   ATP + L Isoleucine + tRNA Ile R => AMP + L Isoleucyl tRNA Ile + Diphosphate  (cytosol)
   Genes: ileS [b0026]

10. Leucyl tRNA synthetase, EC 6.1.1.4
   ATP + L Leucine + tRNA Leu R => AMP + L Leucyl tRNA Leu + Diphosphate  (cytosol)
   Genes: leuS [b0642]

11. Lysyl tRNA synthetase, EC 6.1.1.6
   ATP + L Lysine + tRNA Lys R => AMP + L Lysine tRNA Lys + Diphosphate  (cytosol)
   Genes: lysU [b4129] or lysS [b2890]

12. Methionyl tRNA synthetase, EC 6.1.1.10
   ATP + L Methionine + tRNA Met R => AMP + L Methionyl tRNA Met + Diphosphate  (cytosol)
   Genes: metG [b2114]

13. Methionyl tRNA formyltransferase, EC 2.1.2.9
   10 Formyltetrahydrofolate + L Methionyl tRNA Met => N Formylmethionyl tRNA + H + 5 6 7 8 Tetrahydrofolate  (cytosol)
   Genes: fmt [b3288]

14. Phenylalanyl tRNA synthetase, EC 6.1.1.20
   ATP + L Phenylalanine + tRNA Phe R => AMP + L Phenylalanyl tRNA Phe + Diphosphate  (cytosol)
   Genes: pheT [b1713] and pheS [b1714]

15. Prolyl tRNA synthetase, EC 6.1.1.15
   ATP + L Proline + tRNA Pro R => AMP + Diphosphate + L Prolyl tRNA Pro  (cytosol)
   Genes: proS [b0194]

16. Seryl tRNA synthetase, EC 6.1.1.11
   ATP + L Serine + tRNA Ser R => AMP + Diphosphate + L Seryl tRNA Ser  (cytosol)
   Genes: serS [b0893]

17. Seryl tRNA synthetase selenocystein, EC 6.1.1.11
   ATP + L Serine + tRNA SeCys R => AMP + Diphosphate + L Seryl tRNA Sec  (cytosol)
   Genes: serS [b0893]

18. selenocysteine synthase, EC 2.9.1.1
   Selenophosphate + L Seryl tRNA Sec => H + Phosphate + L Selenocysteinyl tRNA Sec  (cytosol)
   Genes: selA [b3591]

19. Threonyl tRNA synthetase, EC 6.1.1.3
   ATP + L Threonine + tRNA Thr R => AMP + Diphosphate + L Threonyl tRNA Thr  (cytosol)
   Genes: thrS [b1719]

20. Tryptophanyl tRNA synthetase, EC 6.1.1.2
   ATP + tRNA Trp R + L Tryptophan => AMP + Diphosphate + L Tryptophanyl tRNA Trp  (cytosol)
   Genes: trpS [b3384]

Genes: alaS, argS, asnS, aspS, cysS, fmt, glnS, glyS, glyQ, hisS, ileS, leuS, lysU, lysS, metG, pheT, pheS, proS, selA, serS, thrS, trpS

Subsystem: tRNA Charging